Relations of Homo sapiens P4HB in PhosphoSitePlus, through Pathway Commons

P4HB has its phosphorylation controlled by FAM20C [PMID 27251275, 32149426].
P4HB has its state changed by FAM20C [PMID 22582013, 25789606, 26091039, 27251275, 32149426].